Organism: Homo sapiens

Regulation collected from pathway and interaction resources:
ATM (Serine-protein kinase ATM) acts on [this gene product] [SPIKE; PMID 17525332]
ATR (Serine/threonine-protein kinase ATR) acts on [this gene product] [HPRD, Kinexus, PhosphoSite, iPTMnet, phosphoELM; PMID 18077418]
PKM (Pyruvate kinase PKM) acts on [this gene product] [PhosphoSite; PMID 8132675]
Signalling regulators without a cited paper, each inhibits [this gene product]: PRKCD, PRKCE [Wang]
FOXP3 (Forkhead box protein P3) regulates transcription of [this gene product] [HTRIdb; PMID 20554955]
Phosphorylation at Ser71 by ATR [HPRD, KEA, PhosphoSite, phosphoELM; PMID 18077418]
Phosphorylation at Ser93 by PKM [KEA; PMID 8132675]
Phosphorylation at Ser104 by PKM [KEA; PMID 8132675]
Binding partners, no direction known: CDX2 [KEGG]; DCTN2 [HPRD, SPIKE; PMID 10827182, 16189514]

Intercellular roles and location: intracellular, plasma membrane

Target: MARCKSL1
Identifier: P49006
Protein name: MARCKS-related protein